KIAA1407: innate immunity interactions
Curated in InnateDB. Organism: Homo sapiens.

Complex of 9 interactors (physical association). anti tag coimmunoprecipitation, epithelial cell, embryonic kidney cell line, PMID 21903422